Type: protein
Organism: Homo sapiens

Targets:
- [this protein] up-regulates the activity of GNA15 by binding. PMID 35302493
- [this protein] up-regulates the activity of GNAI1 by binding. PMID 35302493
- [this protein] up-regulates the activity of GNAI2 by binding. PMID 35302493
- [this protein] up-regulates the activity of GNAO1 by binding. PMID 35302493
- [this protein] up-regulates the activity of GNAZ by binding. PMID 35302493

Regulator: CXCR2
Identifier: P25025
Protein name: C-X-C chemokine receptor type 2